Batten disease
KEGG disease H02275
Also called: Neuronal ceroid lipofuscinosis-3 (CLN3); Juvenile neuronal ceroid lipofuscinoses (JNCL)
Category: Inherited metabolic disorder, Lysosomal disease

Batten disease, also known as neuronal ceroid lipofuscinosis-3 (CLN3), is an autosomal recessive lysosomal disease. It manifests with vision loss, followed by seizures and progressive neurodegeneration, robbing children of motor skills, speech and cognition, and eventually leading to death in the second or third decade of life. Loss-of-function mutations in CLN3 are responsible for Batten disease.

Genes
CLN3 (CLN3 lysosomal/endosomal transmembrane protein, battenin)

Pathways
Lysosome (hsa04142)

Networks
Lysosome biogenesis (nt06550)

Parent group
Neuronal ceroid lipofuscinosis
Progressive myoclonic epilepsy
Lysosomal storage disease

Classification
Human diseases in ICD-11 classification > 05 Endocrine, nutritional or metabolic diseases > Metabolic disorders > Inborn errors of metabolism > 5C56  Lysosomal diseases
Pathway-based classification of diseases > Cellular process > nt06550  Lysosome biogenesis

Comment
Although Batten disease is usually regarded as JNCL, some physicians use the term Batten disease to describe all forms of NCL.

Cross-references
ICD-11: 5C56.1
MeSH: D009472
OMIM: 204200

References
Cotman SL and Staropoli JF. The juvenile Batten disease protein, CLN3, and its role in regulating anterograde and retrograde post-Golgi trafficking. Clin Lipidol 7:79-91 (2012) doi:10.2217/clp.11.70
Adams HR and Mink JW. Neurobehavioral features and natural history of juvenile neuronal ceroid lipofuscinosis (Batten disease). J Child Neurol 28:1128-36 (2013) doi:10.1177/0883073813494813
Jarvela I et al. Rapid diagnostic test for the major mutation underlying Batten disease. J Med Genet 33:1041-2 (1996) PMID:9004140
